# HOXD11
Organism: Homo sapiens
Identifier: P31277
Protein name: Homeobox protein Hox-D11

Regulation collected from pathway and interaction resources:
- HMGB1 (High mobility group protein B1) activates HOXD11 [SIGNOR; PMID 8890171]
- ZBTB16 (Zinc finger and BTB domain-containing protein 16) acts on HOXD11 [SPIKE; PMID 12408802]
- POU2F1 (POU domain, class 2, transcription factor 1) induces transcription of HOXD11 [SIGNOR; PMID 25301728]
- SMAD2 (SMAD family member 2) induces transcription of HOXD11 [ExTRI, NTNU.Curated; PMID 24016758]
- SMAD3 (SMAD family member 3) induces transcription of HOXD11 [NTNU.Curated; PMID 24016758]

Intercellular roles and location: intracellular, transmembrane